AMP biosynthesis via de novo pathway in Nitratiruptor sp. (strain SB155-2)

Class: Purine metabolism

Sub-pathway: AMP from IMP
Step 1 of 2: Adenylosuccinate synthetase, gene purA (NIS_1625), UniProt A6Q5H2, EC 6.3.4.4
  IMP + L-aspartate + GTP = N(6)-(1,2-dicarboxyethyl)-AMP + GDP + phosphate + 2 H(+) [RHEA:15753]
  Cofactors: Mg(2+)
  Location: Cytoplasm
  Function: Plays an important role in the de novo pathway of purine nucleotide biosynthesis. Catalyzes the first committed step in the biosynthesis of AMP from IMP.
  Evidence for the pathway: by sequence model
